SAM-IV regulon
Mycobacterium flavescens PYR-GCK, RegPrecise 3

Biological process: Sulfur metabolism
Effector: S-adenosylmethionine
Regulator family: RF00634
Regulog: SAM-IV - Mycobacteriaceae
Regulator type: RNA regulatory element
Size: 4 genes in 2 operons
Method: comparative genomics reconstruction; positions are relative to the first gene's start codon

Regulated operons:
Operon Mflv_5188
  Element: CTCACGAGCGGACGA... at -144 (score 48.3)
  Mflv_5188: Hypothetical protein
Operon metY-metX-Mflv_4877
  Element: GTCATGAGTGCCAGC... at -159 (score 105.2)
  metY (Mflv_4875): O-acetylhomoserine sulfhydrylase (EC 2.5.1.49) / O-succinylhomoserine sulfhydrylase (EC 2.5.1.48)
  metX (Mflv_4876): Homoserine O-acetyltransferase (EC 2.3.1.31)
  Mflv_4877: Methyltransferase (EC 2.1.1.-)
